Reaction: 2 H+ + 2 NADPH + 2 O2 + Kaempferol <-> 2 H2O + 2 NADP+ + Myricetin (SABIO-RK)